hsa-miR-6875-5p
Homo sapiens, miRTarBase

Content: experimentally tested microRNA to target interactions; genes are those of the organism named

Repressed targets with strong evidence (1):
- PCSK9 (proprotein convertase subtilisin/kexin type 9): PAR-CLIP, luciferasereporterassay, westernblotting, qrt-pcr (site AAAUGGUUCCGACUUGUCCCUCU); PMID 33899508

Weak evidence from HITS-CLIP, PMID 19536157 (2):
LMF2, PRDM12

Weak evidence from HITS-CLIP, PMID 23313552 (3):
HBS1L GSN MLLT1

Weak evidence from HITS-CLIP, PMID 23824327 (4):
- ACTR2 (actin related protein 2)
- MORC4 (MORC family CW-type zinc finger 4)
- OMA1 (OMA1 zinc metallopeptidase)
- SCIMP (SLP adaptor and CSK interacting membrane protein)

Weak evidence from HITS-CLIP, PMID 27418678 (1):
ACTC1

Weak evidence from PAR-CLIP, PMID 20371350 (6):
- ARPC3 (actin related protein 2/3 complex subunit 3)
- RRP7A (ribosomal RNA processing 7 homolog A)
- ENTPD4 (ectonucleoside triphosphate diphosphohydrolase 4)
- NCAPH (non-SMC condensin I complex subunit H)
- MED26 (mediator complex subunit 26)
- HRH2 (histamine receptor H2)

Weak evidence from PAR-CLIP, PMID 21572407 (5):
DCAF7, CDC50A, RPS6KA5, TRAPPC2, UBXN2B

Weak evidence from PAR-CLIP, PMID 22012620 (4):
- AGK (acylglycerol kinase)
- IER5 (immediate early response 5)
- VSTM5 (V-set and transmembrane domain containing 5)
- ZNF385A (zinc finger protein 385A)

Weak evidence from PAR-CLIP, PMID 22100165 (7):
- CDH7 (cadherin 7)
- HDIP1 (HDAC and MIER1 interacting protein 1)
- MED30 (mediator complex subunit 30)
- SH3BP5L (SH3 binding domain protein 5 like)
- SLC25A44 (solute carrier family 25 member 44)
- SMOC1 (SPARC related modular calcium binding 1)
- ZDHHC3 (zDHHC palmitoyltransferase 3)

Weak evidence from PAR-CLIP, PMID 22291592 (2):
- TRAPPC9 (trafficking protein particle complex subunit 9)
- TMEM119 (transmembrane protein 119)

Weak evidence from PAR-CLIP, PMID 23446348 (3):
- UBL4A (ubiquitin like 4A)
- ZXDB (zinc finger X-linked duplicated B)
- SETBP1 (SET binding protein 1)

Weak evidence from PAR-CLIP, PMID 23592263 (39):
ANKHD1-EIF4EBP3, AQP2, ARF3, ATG13, CCL22, CCND1, CNBP, CSTF1, DNM2, EIF4EBP3, FN3K, GPR157, GRB2, HMOX1, HYOU1, IL2RB, LINC00598, LINC02691, MTSS2, NCR3LG1, NDUFA5, NFIC, PAX5, PGAM4, PLEKHG2,
POLR2J3, RAB15, RBM28, SLC7A5, SRCIN1, SUGT1, TMEM37, TNPO2, TPM2, TUBB2A, UBA1, UBN2, UPK3BL1, WNT3

Weak evidence from PAR-CLIP, PMID 24398324 (2):
- PLCG2 (phospholipase C gamma 2)
- ZCCHC3 (zinc finger CCHC-type containing 3)

Weak evidence from PAR-CLIP, PMID 26701625 (24):
- CTDSP1 (CTD small phosphatase 1)
- SMC1A (structural maintenance of chromosomes 1A)
- KMT2D (lysine methyltransferase 2D)
- VEGFA (vascular endothelial growth factor A)
- RAB1B (RAB1B, member RAS oncogene family)
- EIF4G1 (eukaryotic translation initiation factor 4 gamma 1)
- TGFBR3L (transforming growth factor beta receptor 3 like)
- CAMTA2 (calmodulin binding transcription activator 2)
- NACC2 (NACC family member 2)
- PGAM1 (phosphoglycerate mutase 1)
- CAPN15 (calpain 15)
- GABRQ (gamma-aminobutyric acid type A receptor subunit theta)
- MKNK2 (MAPK interacting serine/threonine kinase 2)
- RBM38 (RNA binding motif protein 38)
- ZC3H7B (zinc finger CCCH-type containing 7B)
- MSN (moesin)
- GNAI2 (G protein subunit alpha i2)
- SRF (serum response factor)
- ELFN2 (extracellular leucine rich repeat and fibronectin type III domain containing 2)
- TUBB (tubulin beta class I)
- TMEM127 (transmembrane protein 127)
- HS6ST1 (heparan sulfate 6-O-sulfotransferase 1)
- YWHAZ (tyrosine 3-monooxygenase/tryptophan 5-monooxygenase activation protein zeta)
- NACC1 (nucleus accumbens associated 1)

Weak evidence from PAR-CLIP, PMID 27292025 (7):
- ARL6IP1 (ARL6 interacting reticulophagy regulator 1)
- G6PC3 (glucose-6-phosphatase catalytic subunit 3)
- MDK (midkine)
- MYO18A (myosin XVIIIA)
- PHB2 (prohibitin 2)
- PMEPA1 (prostate transmembrane protein, androgen induced 1)
- RPL23A (ribosomal protein L23a)
